Tiotropium Bromide
Homo sapiens, Comparative Toxicogenomics Database, MeSH D000069447

Tiotropium Bromide binds to protein:
- CHRM1, CHRM2, CHRM3, CHRM4, CHRM5 (PMID 21870878)

Tiotropium Bromide results in decreased activity of protein:
- PON1 (PMID 31581362)

Tiotropium Bromide results in decreased secretion of protein:
- TNF (PMID 21352583)

Interactions in context:
- Tiotropium Bromide inhibits the reaction [Oxotremorine results in increased expression of EDN1 mRNA] (PMID 22796455)

Effects on cell and tissue processes:
- Tiotropium Bromide results in decreased leukocyte chemotaxis, in Neutrophils, Cells, Cultured (PMID 21352583)
